6G-kestotriose (cpd22200) in ModelSEED biochemistry

formula C18H32O16, charge 0, mass 504.0; SMILES OC[C@H]1O[C@@](CO)(OC[C@H]2O[C@H](O[C@]3(CO)O[C@H](CO)[C@@H](O)[C@@H]3O)[C@H](O)[C@@H](O)[C@@H]2O)[C@@H](O)[C@@H]1O; InChIKey HQFMTRMPFIZQJF-OESPXIITSA-N

Synonyms: beta-D-fructofuranosyl-(2->6)-alpha-D-glucopyranosyl-(1&harr,2)-beta-D-fructofuranose; beta-D-fructofuranosyl-(2->6)-alpha-D-glucopyranosyl-(1<->2)-beta-D-fructofuranose; kestotriose; neokestose

MetaCyc 6G-KESTOTETRAOSE, NEOKESTOSE

Formed in:
- 1F-beta-D-Fructosylsucrose <=> 6G-kestotriose (rxn23734, EC 2.4.1.-)
- H2O + 6G,6-kestotetraose => D-Fructose + 6G-kestotriose (rxn23751, EC 3.2.1.-)
- 6G-kestotriose [outside] <=> 6G-kestotriose [inside] (rxn28568)
- H+ [outside] + 6G-kestotriose [outside] <=> H+ [inside] + 6G-kestotriose [inside] (rxn29538)
- H2O [inside] + ATP [inside] + 6G-kestotriose [outside] => ADP [inside] + Phosphate [inside] + H+ [inside] + 6G-kestotriose [inside] (rxn29742)
- H+ [inside] + 6G-kestotriose [outside] <=> H+ [outside] + 6G-kestotriose [inside] (rxn29828)
- H2O + 6G,6-kestotetraose => 6G-kestotriose + beta-D-Fructose (rxn37234, EC 3.2.1.-)